LCP1
Type: protein
Organism: Homo sapiens
Identifier: P13796
Protein name: Plastin-2

Curated causal relations that act on it:
1. PRKACA (cAMP-dependent protein kinase catalytic subunit alpha) up-regulates LCP1 by phosphorylation at Ser5 (sVSDEEMM).
  Evidence (PMID 16636079; Homo sapiens, HEK-293 cell): Phosphorylation on ser5 increases the f-actin-binding activity of l-plastin and promotes its targeting to sites of actin assembly in cells. L-plastin phosphorylation require protein kinase a.